Data on one enzyme class from the literature (BRENDA)
Reaction: FADH2 + NAD(P)+ = FAD + NAD(P)H + H+

Liu, X.; Dong, Y.; Li, X.; Ren, Y.; Li, Y.; Wang, W.; Wang, L.; Feng, L. Characterization of the anthranilate degradation pathway in Geobacillus thermodenitrificans NG80-2 (2010), Microbiology, 156, 589-595.
Organisms: Geobacillus thermodenitrificans, Geobacillus thermodenitrificans NG80-2
Substrates and products: FAD + NADH + H+ -> FADH2 + NAD+ (95% activity with NADH relative to NADPH) [Geobacillus thermodenitrificans]; FAD + NADPH + H+ -> FADH2 + NADP+ (higher activity is obtained with FAD than with FMN using NADPH as the cofactor) [Geobacillus thermodenitrificans]; FMN + NADPH + H+ -> FMNH2 + NADP+ (higher activity is obtained with FAD than with FMN using NADPH as the cofactor) [Geobacillus thermodenitrificans]; anthranilate can also be oxidized to 3-hydroxyanthranilate by GTNG_3158 in the presence of FMN and ATP [Geobacillus thermodenitrificans]
Specific activity: 55.47 µmol/min/mg (using FMN and NADPH as substrates, in 20 mM glycine/NaOH (pH 9.0), at 60°C) [Geobacillus thermodenitrificans]; 58.2 µmol/min/mg (using FAD and NADPH as substrates, in 20 mM glycine/NaOH (pH 9.0), at 60°C) [Geobacillus thermodenitrificans]
Cloning: expressed in Escherichia coli BL21(DE3) cells [Geobacillus thermodenitrificans]
Purification: chelating Sepharose column chromatography [Geobacillus thermodenitrificans]

Enzyme: EC 1.5.1.45: FAD reductase [NAD(P)H].
Class: Oxidoreductases > Acting on the CH-NH group of donors > With NAD+ or NADP+ as acceptor
Synonyms: FAD reductase, GTNG_3158
BRENDA pathways: flavin biosynthesis; vitamin B12 metabolism
KEGG pathways: Riboflavin metabolism
MetaCyc pathways: 5,6-dimethylbenzimidazole biosynthesis I (aerobic); bacterial bioluminescence; two-component alkanesulfonate monooxygenase
Liu 2010, Names used: FAD reductase [Geobacillus thermodenitrificans]; GTNG_3158 [Geobacillus thermodenitrificans]